SET2 (SGD:S000003704)
GO-CAM causal activity model. Organism: Saccharomyces cerevisiae S288C.

Annotated activities:
- SET2 has histone H3K36 methyltransferase activity [PMID 11839797]
- SET2 acts in regulation of DNA-templated transcription [PMID 11839797]
- SET2 acts in regulation of DNA-templated DNA replication initiation [PMID 19417103]
- SET2 acts in ascospore formation [PMID 17150765]
- SET2 acts in negative regulation of antisense RNA transcription [PMID 21248844]
- SET2 acts in negative regulation of reciprocal meiotic recombination [PMID 18515193]
- SET2 acts in DNA-templated transcription termination (part of sno(s)RNA transcription) [PMID 23109428]
- SET2 acts in DNA-templated transcription elongation [PMID 12736296]
- SET2 has zinc ion binding [PMID 30358795]
Other statements:
- SET2 (located in cytosol) [PMID 22932476]
- SET2 (located in nucleus) [PMID 22932476]